Curated chemical-gene interactions, Comparative Toxicogenomics Database
Organism: Macaca mulatta

Interactions in context:
- UGT2B9*2 protein results in increased glucuronidation of the compound (PMID 15130782)

Compound: Naloxone (MeSH D009270)
